# SahR regulon

Organism: Saccharophagus degradans 2-40
Source: RegPrecise 3
Regulator type: Transcription factor
Regulation mode: repressor
Size: 5 genes in 2 operons
Method: comparative genomics reconstruction; positions are relative to the first gene's start codon

Regulated operons:
Operon metH
  Site: AAATCGAAATATTTTGATAT at -42 (score 6.1)
  metH (Sde_2010): 5-methyltetrahydrofolate--homocysteine methyltransferase (EC 2.1.1.13)
Operon sahR-metK-ahcY-metF
  Site: ATATCAATATTTTTTGATAT at -49 (score 6.8)
  sahR (Sde_0471): Transcriptional regulator of methionine metabolism, ArsR family
  metK (Sde_0470): S-adenosylmethionine synthetase (EC 2.5.1.6)
  ahcY (Sde_0469): Adenosylhomocysteinase (EC 3.3.1.1)
  metF (Sde_0468): 5,10-methylenetetrahydrofolate reductase (EC 1.5.1.20)

Biological process: Methionine metabolism
Effector: S-adenosylhomocysteine
Regulator family: ArsR
Regulator locus tag: Sde_0471
Regulog: SahR - Oceanospirillales/Alteromonadales
